MNXR163588: anthocyanidin synthase

Reaction: 3-hydroxy-2-phenylchromenylium (MNXM14561) + H2O (WATER) = H(+) (MNXM1) + (4S)- 2,3-Dehydroflavan-3,4-diol (MNXM814691)
Mass and charge balanced.
Compounds:
- 3-hydroxy-2-phenylchromenylium (MNXM14561; chebi:36113), C15H11O2, charge 1, SMILES OC1=C(C2=CC=CC=C2)[O+]=C2C=CC=CC2=C1
- H2O (WATER; mnx:WATER), H2O, charge 0, SMILES [H]O[H]
- H(+) (MNXM1; mnx:PROTON), H, charge 1, SMILES [H+]
- (4S)- 2,3-Dehydroflavan-3,4-diol (MNXM814691; keggC:C21832), C15H12O3, charge 0, SMILES OC1=C(C2=CC=CC=C2)OC2=CC=CC=C2[C@@H]1O
EC numbers: 1.14.20.4 (anthocyanidin synthase)

The same reaction in each source database:
- KEGG R11992: (4S)- 2,3-Dehydroflavan-3,4-diol + H+ <=> Anthocyanidin with a 3-hydroxy group + H2O
